Organism: Homo sapiens
Type: enzyme
General function: Involved in acetate-CoA ligase activity
Domains: AMP-binding (PF00501)

Associated metabolites:
Propionic acid; Propinol adenylate; Propionyl-CoA; Acetyl-CoA; Acetic acid; Acetyl adenylate; Adenosine monophosphate; Pyrophosphate; Adenosine triphosphate; Coenzyme A; Phosphate

Gene Ontology:
Function: acetate-coa ligase activity; amp binding; purine nucleoside binding; binding; catalytic activity; nucleoside binding; adenyl nucleotide binding; adenyl ribonucleotide binding; ligase activity; ligase activity, forming carbon-sulfur bonds; coa-ligase activity
Process: metabolic process

References:
PMID 15489334

Protein: ACSS2 protein (gene ACSS2, UniProt Q96FY7, HMDBP07406, locus 20q11.22)